Pathway figure: Model depicting the possible metabolic pathway of aroma production in indigenous fragrant rice varieties and crosstalk among the metabolites and enzymes
Paper: Differential levels of metabolites and enzymes related to aroma formation in aromatic indica rice varieties: comparison with non-aromatic varieties. Puja Ghosh, et al. 3 Biotech. 2018 Jan;8(1):25. PMC5736499, F6

Caption: Model depicting the possible metabolic pathway of aroma production in indigenous fragrant rice varieties and crosstalk among the metabolites and enzymes. The different enzymes involved are as follows: I: proline dehydrogenase (PDH); II: Δ1-pyrroline-5-carboxylate synthetase (P5CS); III: ornithine aminotransferase (OAT); IV: ornithine decarboxylase (ODC); V: diamine oxidase (DAO); VIA: inactive (non-functional) betaine-aldehyde dehydrogenase (BADH2); VIB: active (functional) BADH2; VII: spermidine synthase (SPDS); VIII: polyamine oxidase (PAO); IX: spermine synthase (SPMS); X: Spd/Spm N-acetyltransferases (SSAT)
